Cul1: innate immunity interactions
Curated in InnateDB. Organism: Mus musculus.

- Eed physically associates with Cul1 (physical association). coimmunoprecipitation, stem cell, embryo, PMID 24457600